H2A (H2A histone family)
Signalling relations curated in SPIKE. Organism: Homo sapiens.
Histones are basic nuclear proteins that are responsible for the nucleosome structure of the chromosomal fiber in eukaryotes. Nucleosomes consist of approximately 146 bp of DNA wrapped around a histone octamer composed of pairs of each of the four core histones (H2A, H2B, H3, and H4).

- Family with members: MACROH2A1, H2AX, H2AC1, H2AZ1, H2AB1, H2AB2, MACROH2A2, H2AB3, H2AJ, H2AZ2
- Member of: Histone-Core (complex)
- Upstream: USP3 inhibits (-) H2A by mrna stability, acting on H2AZ1 [van Attikum 2009, PMID 19342239]
- Upstream: BCOR regulates (effect not stated) H2A by ubiquitination, acting on H2AZ1 [Olsen 2010, PMID 20068231]
- Upstream: RPS6KA5 inhibits (-) H2A by phosphorylation, acting on H2AZ1 [Zhang 2004, PMID 15010469]
- Upstream: NuA4 activates (+) H2A by acetylation, acting on H2AZ1 [Squatrito 2006, PMID 16904321]
- Upstream: PRMT5 inhibits (-) H2A by methylation, acting on H2AZ1 [Eckert 2008, PMID 18992153]
- Upstream: HDAC2 inhibits (-) H2A by mrna stability, acting on H2AZ1 [Wyrick 2009, PMID 18675384]
- Upstream: USP22 activates (+) H2A by deubiqitination, acting on H2AZ1 [Zhang 2008, PMID 18469533]
- Upstream: Ubc13-Rnf8 activates (+) H2A by ubiquitination, acting on H2AZ1 [Marteijn 2009, PMID 19797077]
- Upstream: H2A ubiquitin ligase regulates (effect not stated) H2A by ubiquitination, acting on H2AZ1 [Wei 2006, PMID 16751658]
- Upstream: KAT5 activates (+) H2A by acetylation, acting on H2AZ1 [Kimura 1998, PMID 10096020]
- Upstream: EP300 activates (+) H2A by acetylation, acting on H2AZ1 [Berndsen 2008, PMID 19056256]
- Upstream: DZIP3 inhibits (-) H2A by ubiquitination, acting on H2AZ1 [Zhou 2008, PMID 18206970]
- Upstream: USP16 activates (+) H2A by deubiqitination, acting on H2AZ1 [Sowa 2009, PMID 19615732]
- Upstream: SRCAP-(SWR-C) activates (+) H2A, acting on H2AZ1 [Morrison 2009, PMID 19424290]
- Upstream: RNF2 inhibits (-) H2A by ubiquitination, acting on H2AZ1 [Wang 2004, PMID 15386022]
- Upstream: DDB1-2-CUL4A activates (+) H2A by ubiquitination, acting on H2AZ1 [Auclair 2009, PMID 19440044]
- Upstream: DDB1-CUL4A activates (+) H2A by ubiquitination, acting on H2AZ1 [Lovejoy 2006, PMID 16940174]
- Upstream: PARP1 activates (+) H2A, acting on H2AZ1 [Althaus 1992, PMID 1429884]
- Upstream: USP3 activates (+) H2A by deubiqitination, acting on H2AZ1 [van Attikum 2009, PMID 19342239]
- Upstream: MYSM1 activates (+) H2A by deubiqitination, acting on H2AZ1 [Zhu 2007, PMID 17707232]
- Upstream: BRCC3 inhibits (-) H2A by deubiqitination, acting on H2AZ1 [Shao 2009, PMID 19202061]
- Upstream: RING1 inhibits (-) H2A by ubiquitination, acting on H2AZ1 [Wang 2004, PMID 15386022]
- Upstream: RNF8 activates (+) H2A by ubiquitination, acting on H2AZ1 [Marteijn 2009, PMID 19797077] [Mailand 2007, PMID 18001824]
- Upstream: RNF168 activates (+) H2A by ubiquitination, acting on H2AX [Kim 2008, PMID 18443409]
- Downstream: H2A inhibits (-) RNA polymerase II, acting on POLR2L [Zhou 2008, PMID 18206970]
- Downstream: H2A activates (+) UIMC1 by physical interaction [Wu 2009, PMID 19015238]
- Downstream: H2A activates (+) RNF168 by physical interaction. The ubiquitinated form after H2A is ubiquitinated by RNF8 [van Attikum 2009, PMID 19342239]
- Interacts with: FACT complex (IP) [PMID 19277046]